14alpha-Formylsteroid
KEGG compound C21921

## Properties
  Formula: C20H32O
  Exact mass: 288.2453
  Mol weight: 288.4675

## Reactions
  14alpha-Hydroxymethylsteroid + [Reduced NADPH---hemoprotein reductase] + Oxygen <=> 14alpha-Formylsteroid + [Oxidized NADPH---hemoprotein reductase] + 2 H2O (R12120, EC 1.14.14.154)
  14alpha-Formylsteroid + [Reduced NADPH---hemoprotein reductase] + Oxygen <=> Delta14-Steroid + Formate + [Oxidized NADPH---hemoprotein reductase] + H2O (R12121, EC 1.14.14.154)
  14alpha-Hydroxymethylsteroid + 2 Reduced ferredoxin + 2 H+ + Oxygen <=> 14alpha-Formylsteroid + 2 Oxidized ferredoxin + 2 H2O (R12321, EC 1.14.15.36)
  14alpha-Formylsteroid + 2 Reduced ferredoxin + 2 H+ + Oxygen <=> Delta14-Steroid + Formate + 2 Oxidized ferredoxin + H2O (R12322, EC 1.14.15.36)

## Comment
  Generic compound in reaction hierarchy

## Cross-references
  PubChem: 376218954
